A biochemical reaction

[Equation]
L-Tryptophan + 2-Oxoglutarate <=> Indolepyruvate + L-Glutamate

[Compounds]
* L-Glutamate (C00025, C5H9NO4)
* 2-Oxoglutarate (C00026, C5H6O5)
* L-Tryptophan (C00078, C11H12N2O2)
* Indolepyruvate (C00331, C11H9NO3)

[Substrate-product pairs]
* L-Glutamate / 2-Oxoglutarate (RC00006)
* L-Tryptophan / Indolepyruvate (RC00006)

[Pathways]
* Tryptophan metabolism (map00380)
* Metabolic pathways (map01100)

Name of this reaction: L-tryptophan:2-oxoglutarate aminotransferase
KEGG reaction R00684

[Enzymes]
* tryptophan transaminase (EC 2.6.1.27)

[Orthologs]
* tryptophan aminotransferase (Tam1, K14265)

[Cross-references]
* RHEA: 14096
